Rex regulon
Clostridium nexile DSM 1787, RegPrecise 3

Biological process: Energy metabolism
Effector: NADH
Regulator family: Rex
Regulator locus tag: CLONEX_01590
Regulog: Rex - Clostridia-3
Regulator type: Transcription factor
Regulation mode: repressor
Size: 6 genes in 4 operons
Method: comparative genomics reconstruction; positions are relative to the first gene's start codon

Regulated operons:
- stpK. Site: TTGTTAAAAAATACTCAA at -102 (score 4.8). Genes: stpK (CLONEX_04091): Mn2+-dependent serine/threonine protein kinase.
- adhE. Site: TTGACAAATATTTAACGA at -73 (score 5). Genes: adhE (CLONEX_04092): Alcohol dehydrogenase (EC 1.1.1.1), Fe-dependent; Acetaldehyde dehydrogenase (EC 1.2.1.10).
- aroE-kefA-aroD. Site: TTGTTTAAAATTTAACAA at -63 (score 5.5). Genes: aroE (CLONEX_00392): Shikimate/quinate 5-dehydrogenase I beta (EC 1.1.1.282); kefA (CLONEX_00391): potassium efflux system KefA; aroD (CLONEX_00390): 3-dehydroquinate dehydratase I (EC 4.2.1.10).
- bdh. Sites: GCGTTAAATAATTAACAG at -71 (score 4.6); CTGTTAAAAGGTTAACAA at -43 (score 4.5). Genes: bdh (CLONEX_01601): Butanol dehydrogenase; Butyraldehyde dehydrogenase.
